Type: protein
Organism: Homo sapiens

Targets:
[this protein] up-regulates the quantity of RPS27A by cleavage. PMID 26235645
[this protein] up-regulates the quantity of UBA52 by cleavage. PMID 26235645
[this protein] up-regulates the quantity of Ubiquitin (protein family) by cleavage. PMID 26235645
[this protein] up-regulates SMAD4 by deubiquitination at Lys519. PMID 20016939, PMID 22298955, PMID 19135894
[this protein] stabilizes SMN1 by deubiquitination. PMID 23112048
[this protein] stabilizes WT1 by deubiquitination. PMID 32152317
[this protein] down-regulates the activity of EPS15 by deubiquitination. PMID 26748853

Regulator: USP9X
Identifier: Q93008
Protein name: Ubiquitin carboxyl-terminal hydrolase 9X